Organism: Mus musculus
Source: TRRUST v2
Content: regulatory links found by sentence-based text mining and checked by hand

Targets, direction not stated (1):
- Sox9 (SRY (sex determining region Y)-box 9): PMID 24276541

Transcription factor: Arid5b (AT-rich interaction domain 5B)
